Type: protein
Organism: Homo sapiens

Targets:
1. [this protein] is a component of Av/b1 integrin (complex). PMID 16988024
2. [this protein] is a component of Av/b2 integrin (complex). PMID 16988024
3. [this protein] is a component of Av/b3 integrin (complex). PMID 16988024
4. [this protein] is a component of Av/b5 integrin (complex). PMID 16988024
5. [this protein] is a component of Av/b6 integrin (complex). PMID 16988024
6. [this protein] is a component of Av/b8 integrin (complex). PMID 16988024

Regulator: ITGAV
Identifier: P06756
Protein name: Integrin alpha-V